3-dehydroquinate dehydratase (gene AROD, UniProt Q5PH79, HMDBP12857); also called 3-dehydroquinase, Type I DHQase, Type I dehydroquinase, DHQ1

Organism: Salmonella enterica subsp. enterica serovar Paratyphi A str. ATCC 9150
EC: 4.2.1.10
Specific function: Involved in the third step of the chorismate pathway, which leads to the biosynthesis of aromatic amino acids. Catalyzes the cis-dehydration of 3-dehydroquinate (DHQ) and introduces the first double bond of the aromatic ring to yield 3-dehydroshikimate.
Domains: DHquinase_I (PF01487)

Pathways
Biosynthesis of amino acids (map01230); Biosynthesis of secondary metabolites (map01110); chorismate biosynthesis; Phenylalanine, tyrosine and tryptophan biosynthesis (map00400)

Associated metabolites
D-Erythrose

Gene Ontology
Biological process: cellular amino acid biosynthetic process; aromatic amino acid family biosynthetic process; chorismate biosynthetic process
Molecular function: 3-dehydroquinate dehydratase activity

References
PMID 15531882